L-threonine biosynthesis in Citrobacter koseri (strain ATCC BAA-895 / CDC 4225-83 / SGSC4696)

Class: Amino-acid biosynthesis

Sub-pathway: L-threonine from L-aspartate
Step 4 of 5: Homoserine kinase, gene thrB (CKO_03384), UniProt A8ALV4, EC 2.7.1.39
  L-homoserine + ATP = O-phospho-L-homoserine + ADP + H(+) [RHEA:13985]
  Location: Cytoplasm
  Function: Catalyzes the ATP-dependent phosphorylation of L-homoserine to L-homoserine phosphate.
  Evidence for the pathway: by sequence model
